Valine Degradation (PW002489)

Organism: Saccharomyces cerevisiae S288C
Source: YMDB

Reactions of these enzymes among the pathway's metabolites:
1. L-Valine + Oxoglutaric acid => L-Glutamic acid + Alpha-Ketoisovaleric acid; enzyme: Branched-chain-amino-acid aminotransferase, cytosolic (BAT2), Branched-chain-amino-acid aminotransferase, mitochondrial (BAT1)
2. Alpha-Ketoisovaleric acid + hydron => Carbon dioxide + isobutyraldehyde; enzyme: Pyruvate decarboxylase isozyme 2 (PDC5), Pyruvate decarboxylase isozyme 1 (PDC1)

Proteins:
Pyruvate decarboxylase isozyme 2 (PDC5, YLR134W, P16467); Pyruvate decarboxylase isozyme 3 (PDC6, YGR087C, P26263); Pyruvate decarboxylase isozyme 1 (PDC1, YLR044C, P06169); Branched-chain-amino-acid aminotransferase, cytosolic (BAT2, YJR148W, P47176); Branched-chain-amino-acid aminotransferase, mitochondrial (BAT1, YHR208W, P38891); NADP-dependent alcohol dehydrogenase 7 (ADH7, YCR105W, P25377); NADP-dependent alcohol dehydrogenase 6 (ADH6, YMR318C, Q04894)

Metabolites:
NAD; NADH; L-Valine; Oxoglutaric acid; L-Glutamic acid; Alpha-Ketoisovaleric acid; isobutyraldehyde; isobutanol; hydron; Carbon dioxide